Neurotensin
Homo sapiens, Comparative Toxicogenomics Database, MeSH D009496

Neurotensin results in increased activity of protein:
- FOS, FOSL1, JUNB, NFKB1, RELA (PMID 17000667)

Neurotensin binds to protein:
- NTSR1, NTSR2 (PMID 19874804)

Neurotensin results in increased expression of mRNA:
- CXCL8 (PMID 17000667)

Neurotensin results in increased expression of protein:
- CXCL8 (PMID 17000667)

Interactions in context:
- 1,2-bis(2-aminophenoxy)ethane N,N,N',N'-tetraacetic acid acetoxymethyl ester inhibits the reaction [Neurotensin results in increased expression of CXCL8 mRNA] (PMID 17000667)
- 2-(1-(3-dimethylaminopropyl)-5-methoxyindol-3-yl)-3-(1H-indol-3-yl)maleimide inhibits the reaction [Neurotensin results in increased expression of CXCL8 mRNA] (PMID 17000667)
- 2-(1-(3-dimethylaminopropyl)-5-methoxyindol-3-yl)-3-(1H-indol-3-yl)maleimide inhibits the reaction [Neurotensin results in increased expression of CXCL8 protein] (PMID 17000667)
- 2-(2-amino-3-methoxyphenyl)-4H-1-benzopyran-4-one inhibits the reaction [Neurotensin results in increased expression of CXCL8 mRNA] (PMID 17000667)
- bisindolylmaleimide I inhibits the reaction [Neurotensin results in increased expression of CXCL8 mRNA] (PMID 17000667)
- bisindolylmaleimide I inhibits the reaction [Neurotensin results in increased expression of CXCL8 protein] (PMID 17000667)
- Calcimycin promotes the reaction [Neurotensin results in increased expression of CXCL8 mRNA] (PMID 17000667)
- Calcium promotes the reaction [Neurotensin results in increased expression of CXCL8 mRNA] (PMID 17000667)
- Curcumin inhibits the reaction [Neurotensin results in increased expression of CXCL8 mRNA] (PMID 17000667)
- Curcumin inhibits the reaction [Neurotensin results in increased expression of CXCL8 protein] (PMID 17000667)
- Ionomycin promotes the reaction [Neurotensin results in increased expression of CXCL8 mRNA] (PMID 17000667)
- [Neurotensin results in increased activity of FOSL1 protein] which results in increased expression of CXCL8 protein (PMID 17000667)
- [Neurotensin results in increased activity of FOS protein] which results in increased expression of CXCL8 protein (PMID 17000667)
- [Neurotensin results in increased activity of JUNB protein] which results in increased expression of CXCL8 protein (PMID 17000667)
- [Neurotensin results in increased activity of NFKB1 protein] which results in increased expression of CXCL8 mRNA (PMID 17000667)
- [Neurotensin results in increased activity of RELA protein] which results in increased expression of CXCL8 mRNA (PMID 17000667)
- Ro 31-8220 inhibits the reaction [Neurotensin results in increased expression of CXCL8 mRNA] (PMID 17000667)
- U 0126 inhibits the reaction [Neurotensin results in increased expression of CXCL8 mRNA] (PMID 17000667)
